Relations of Homo sapiens NCOA6 in Comparative Toxicogenomics Database, through Pathway Commons
This database curates links between chemicals and genes. Its gene-to-gene pairs are inferred by rule, often only because both genes are linked to the same chemical, so the cited papers may not show a direct effect.

NCOA6 controls expression of CYP1A2 [PMID 15764585]; CYP2C9 [PMID 21292004]; CYP3A4.
NCOA6 has its expression controlled by INS [PMID 28628672]; PPARA [PMID 19710929].
NCOA6 has its state changed by ADIPOQ [PMID 19081562, 23665804, 29389661, 32088792]; AKR1C3 [PMID 19010312, 20036328, 23665804, 29389661, 32088792]; AQP7 [PMID 11972053, 32406909]; AQP9 [PMID 11972053, 19341753, 32406909]; AS3MT [PMID 28537708, 32406909]; BMP15 [PMID 22366471, 23665804, 29389661, 32088792]; BMP2 [PMID 23313114, 23665804, 29389661, 32088792]; CGA [PMID 19501113, 20378682, 22451503, 23665804, 29389661, 32088792]; CGB3 [PMID 8263139, 18191855, 19368227, 20130263, 22429990, 22461451 and 4 more]; CGB5 [PMID 8263139, 18191855, 19368227, 20130263, 22429990, 22461451 and 4 more]; CGB8 [PMID 8263139, 18191855, 19368227, 20130263, 22429990, 22461451 and 4 more]; COMT [PMID 15288375, 23665804, 29389661, 32088792]; CTSL [PMID 23968587, 32406909]; CYP19A1 [PMID 9435150, 16024248, 16030167, 16054388, 16569475, 21259292 and 6 more]; CYP1A1 [PMID 23665804, 29389661, 31374317, 32088792]; CYP2C19 [PMID 9714305, 23665804, 29389661, 32088792]; ESR1 [PMID 16061840, 23665804, 29389661, 32088792]; ESRRA [PMID 20351196, 23665804, 29389661, 32088792]; FGF8 [PMID 23665804, 29389661, 32088792]; FGF9 [PMID 22798350, 23665804, 29389661, 32088792]; FSHB [PMID 8263139, 17028438, 18535249, 19081562, 19501113, 22067323 and 14 more]; GDF9 [PMID 22366471, 23665804, 29389661, 32088792]; GSTO1 [PMID 16930657, 32406909]; HSD17B1 [PMID 16054388, 18855374, 23665804, 29389661, 32088792]; HSD17B12 [PMID 16166196, 17280614, 17641292, 23665804, 29389661, 32088792].
NCOA6 has its state changed by HSD17B2 [PMID 16054388, 23665804, 29389661, 32088792]; HSD17B4 [PMID 16054388, 23665804, 29389661, 32088792]; HSD17B7 [PMID 16054388, 23665804, 29389661, 32088792]; IGF1 [PMID 17656051, 19081562, 21239528, 21315524, 22798350, 23152920 and 4 more]; IGF2 [PMID 23665804, 24055520, 29389661, 32088792]; LHB [PMID 8263139, 19394185, 23433069, 23665804, 29389661, 32088792]; NAMPT [PMID 23315983, 23665804, 29389661, 32088792]; OGA; PNP [PMID 12928150, 19248796, 32406909]; PRL [PMID 2943108, 12650681, 23665804, 29389661, 32088792]; SLCO1B1 [PMID 16479312, 32406909]; SULT1E1 [PMID 23665804, 29389661, 32088792]; TGFB1 [PMID 18635743, 23665804, 29389661, 32088792]; TNF [PMID 16030167, 23665804, 29389661, 32088792].
NCOA6 is affected by 17beta-estradiol [PMID 22217510, 23665804, 29389661, 32088792]; 17beta-hydroxy-17-methylestra-4,9,11-trien-3-one [PMID 17010196, 28751236]; 3-isobutyl-1-methyl-7H-xanthine [PMID 28628672]; Aflatoxin B2 alpha [PMID 30157460]; CGP 52608 [PMID 28238834]; Delta(9)-tetrahydrocannabinol [PMID 29691375]; FR900359 [PMID 37730182]; GW 1929 [PMID 32407875]; all-trans-retinoic acid [PMID 15498508, 17185360, 17428788, 17761849, 17851529, 24174538 and 2 more]; aristolochic acid A [PMID 33212167]; arsenite(3-) [PMID 32406909]; atrazine [PMID 22378314, 25929836]; benzo[a]pyrene diol epoxide I [PMID 19150397]; bisphenol A [PMID 28628672, 28751236, 29389661]; cadmium atom [PMID 35301059]; carbamazepine [PMID 25979313]; cisplatin [PMID 27594783]; dexamethasone [PMID 28628672]; dicrotophos [PMID 28302478]; diethylstilbestrol [PMID 32088792]; enzyme inhibitor [PMID 23301498]; formaldehyde [PMID 20655997]; indometacin [PMID 28628672]; methotrexate [PMID 24449571]; norethisterone acetate [PMID 22217510].
NCOA6 is affected by pirinixic acid [PMID 19710929]; rifampicin [PMID 21292004]; tamibarotene [PMID 15498508]; tamoxifen [PMID 23665804]; temozolomide [PMID 31758290]; urethane [PMID 28818685]; valproic acid [PMID 17292431, 25979313].
NCOA6 is in a complex with AR; CYP2B6; CYP3A4; ESR1; G3BP1; HNF4A; NR1I3; PPARG; RORA.